Ligand: ABT-002
Type: synthetic organic

Targets:
casein kinase 1 alpha 1 [CSNK1A1] (binding; human; Degrader: DC50 >1000 nM); PMID 40813917)
NIMA related kinase 7 [NEK7] (binding; human; Degrader; DC50  ~100 nM; PMID 40813917)